Nlgn1 (MGI:MGI:2179435)
GO-CAM causal activity model. Organism: Mus musculus.

Annotated activities:
- Nlgn1 acts causally upstream of or within synapse organization [genetic interaction: PMID 21788371]
- Nlgn1 acts causally upstream of or within regulation of respiratory gaseous exchange by nervous system process [genetic interaction: PMID 16982420]
- Nlgn1 acts causally upstream of or within modulation of chemical synaptic transmission [genetic interaction: PMID 16982420]
- Nlgn1 acts causally upstream of or within positive regulation of synapse assembly [direct assay: PMID 21356198]
Other statements:
- Nlgn1 (located in cell surface) [direct assay: PMID 23791195]
- Nlgn1 (located in external side of plasma membrane) [direct assay: PMID 20573900]
- Nlgn1 (located in synapse) [direct assay: PMID 15681343]